Category: Epithelial cells
Organism: Homo sapiens
Source: UniProt tissue, tissue

Members (49):
1. AKR1C3, ANXA13, C4orf46, CAVIN3, CCDC62, CD9, CEMIP, CENPU, CFTR, COL13A1, COL17A1, COLCA1, EOLA1, FGFR3, FRMPD2, GPER1, GSTCD, IFI35, IL1RN, IRAG2, MAPKBP1, MAVS, MUC19, NDRG1, NPSR1, OSMR, PDZK1, PLEKHG4, POPDC1, PRSS8, PTK2, PTPRJ, RAB25, RPH3AL, SCNN1D, SCRIB, SDC4, SLC22A4, SLC43A2, SORBS2, SOX7, TMEM106A, TNS3, TOX3, TRGC1, VIL1, WDR54, WHR1, YBX2